Cholesterol
Danio rerio, Comparative Toxicogenomics Database, MeSH D002784

Effects on cell and tissue processes:
- [Chlorpyrifos results in decreased cholesterol homeostasis] which results in decreased abundance of Cholesterol, in Tissues (PMID 31384916)
- [diethyl phthalate results in decreased cholesterol homeostasis] which results in decreased abundance of Cholesterol, in Serum (PMID 26423653)
- [perfluorooctane sulfonic acid affects cholesterol homeostasis] which affects the abundance of Cholesterol, in Serum (PMID 27193966)
- [bisphenol A affects cholesterol metabolic process] which results in decreased abundance of Cholesterol, in Testis (PMID 34775058)
- [bisphenol A affects cholesterol metabolic process] which results in increased abundance of Cholesterol, in Liver (PMID 32143076)
- [bisphenol A affects cholesterol metabolic process] which results in increased abundance of Cholesterol, in Embryo, Nonmammalian (PMID 36106391)
- [bisphenol A affects cholesterol metabolic process] which results in increased abundance of Cholesterol (PMID 34743883)
- [[chromic chloride results in increased abundance of Chromium] which affects cholesterol metabolic process] which results in decreased abundance of Cholesterol, in Embryo, Nonmammalian (PMID 36727205)
- [cyhalofop-butyl affects cholesterol metabolic process] which results in increased abundance of Cholesterol, in Embryo, Nonmammalian, Heart (PMID 39929341)
- [evodiamine affects cholesterol metabolic process] which results in increased abundance of Cholesterol, in Embryo, Nonmammalian (PMID 38754199)
- graphene oxide promotes the reaction [[bisphenol A affects cholesterol metabolic process] which results in increased abundance of Cholesterol] (PMID 34743883)
- [lenvatinib affects cholesterol metabolic process] which results in increased abundance of Cholesterol, in Liver (PMID 34534561)
- [Oxytetracycline affects cholesterol metabolic process] which results in increased abundance of Cholesterol, in Liver (PMID 37027337)
- [[Potassium Dichromate results in increased abundance of Chromium] which affects cholesterol metabolic process] which results in decreased abundance of Cholesterol, in Embryo, Nonmammalian (PMID 36727205)
- [propiconazole results in increased cholesterol metabolic process] which results in decreased abundance of Cholesterol, in Tissues (PMID 30950260)
- Quercetin inhibits the reaction [[Thioacetamide affects cholesterol metabolic process] which results in increased abundance of Cholesterol], in Body Regions (PMID 34227734)
- [Thioacetamide affects cholesterol metabolic process] which results in increased abundance of Cholesterol, in Body Regions (PMID 34227734)
- [Triclosan affects cholesterol metabolic process] which results in increased abundance of Cholesterol, in Embryo, Nonmammalian (PMID 32143076)
- [Triclosan affects cholesterol metabolic process] which results in increased abundance of Cholesterol, in Liver (PMID 32143076)
- [fluorotelomer phosphate diesters results in decreased lipid homeostasis] which results in increased abundance of Cholesterol, in Embryo, Nonmammalian, Liver (PMID 38412642)
- [2-amino-3-methylimidazo(4,5-f)quinoline affects lipid metabolic process] which results in increased abundance of Cholesterol, in Liver (PMID 34563632)
- [bisphenol S affects lipid metabolic process] which affects the abundance of Cholesterol, in Tissues (PMID 36152365)
- [prothioconazole affects regulation of lipid metabolic process] which results in increased abundance of Cholesterol, in Embryo, Nonmammalian (PMID 31574395)
